Pathway: L-lysine biosynthesis via AAA pathway
Organism: Cryptococcus deneoformans (strain B-3501A) (Cryptococcus neoformans var. neoformans serotype D)

Class: Amino-acid biosynthesis

Sub-pathway: L-alpha-aminoadipate from 2-oxoglutarate
Step 3 of 5: Homoaconitase, mitochondrial, gene LYS4 (CNBK2910), UniProt P0CM03, EC 4.2.1.36
  (2R,3S)-homoisocitrate = cis-homoaconitate + H2O [RHEA:15485]
  Cofactors: [4Fe-4S] cluster
  Location: Mitochondrion
  Function: Catalyzes the reversible hydration of cis-homoaconitate to (2R,3S)-homoisocitrate, a step in the alpha-aminoadipate pathway for lysine biosynthesis.
